Target: CSAD
Organism: Homo sapiens
Identifier: Q9Y600
Protein name: Cysteine sulfinic acid decarboxylase

Regulation collected from pathway and interaction resources:
Signalling regulators without a cited paper, each activates CSAD: CTNNB1 [Wang]
FOXP3 (Forkhead box protein P3) regulates transcription of CSAD [HTRIdb; PMID 20554955]

Intercellular roles and location: intracellular